EC 3.4.21.73: u-Plasminogen activator (BRENDA) (part 6 of 7)
Reaction: Specific cleavage of Arg-/-Val bond in plasminogen to form plasmin

Armstrong, A.F.; Lemon, J.A.; Czorny, S.K.; Singh, G.; Valliant, J.F. Evaluation of single amino acid chelate derivatives and regioselective radiolabelling of a cyclic peptide for the urokinase plasminogen activator receptor (2009), Nucl. Med. Biol., 36, 907-917.
Organisms: Homo sapiens
Inhibitors (-): synthesis of peptides competing with uPA for binding to the specific uPA receptor, usage of the SAAC methodology to regioselectively label the peptides, overview
Source tissue: U-937 cell (a histiocytic lymphoma cell line)
Names used: uPA; Urokinase plasminogen activator

Li, X.F.; Yan, P.J.; Shao, Z.M. Downregulation of miR-193b contributes to enhance urokinase-type plasminogen activator (uPA) expression and tumor progression and invasion in human breast cancer (2009), Oncogene, 28, 3937-3948.
Organisms: Homo sapiens
Function: malfunction (uPA is involved in cell invasion of breast cancer cells, uPA is a key regulator of breast cancer invasion and metastasis, overview)
Expression: down-regulated (endogenous miR-193b expression inhibits uPA expression, anti-miR-193b increases uPA expression and increases cell invasion of breast cancer cells. During breast cancer cell metastasis, miR-193b expression is downregulated leading to increased uPA expression)
Source tissue: breast cancer cell; Hs-578T cell; MDA-MB-231 cell; MDA-MB-435 cell; T-47D cell; ZR-75-1 cell
Names used: uPA; Urokinase-type plasminogen activator

Sandra, D.; Radha, M.; Harishkumar, M.; Yuichi, N.; Sayuri, O.; Masugi, M. Downregulation of urokinase-type plasminogen activator and plasminogen activator inhibitor-1 by grape seed proanthocyanidin extract (2010), Phytomedicine, 17, 42-46.
Organisms: Homo sapiens
Natural substrates and products: plasminogen + H2O -> plasmin + ?
Inhibitors (-): plasminogen activator inhibitor-1 (i.e. PAI-1)
Function: physiological function (the urokinase plasminogen activator, uPA, system, comprising of uPA, its receptor uPAR and inhibitor, type 1 plasminogen activator inhibitor, PAI-1, plays a vital role in various biological processes involving extracellular proteolysis, fibrinolysis, cell migration and proliferation)
Expression: down-regulated (uPA and its endogenous inhibitor PAI-1 are downregulated by grape seed, Vitis ssp., proanthocyanidin extract, both at the RNA and protein levels, due to the extract's antioxidant activity)
Source tissue: cell culture; fibroblast
Names used: uPA; Urokinase plasminogen activator

Sgier, D.; Zuberbuehler, K.; Pfaffen, S.; Neri, D. Isolation and characterization of an inhibitory human monoclonal antibody specific to the urokinase-type plasminogen activator, uPA (2010), Protein Eng. Des. Sel., 23, 261-269.
Organisms: Homo sapiens
Substrates and products: Z-RRG-7-amido-4-methylcoumarin + H2O -> Z-RRG + 7-amino-4-methylcoumarin
Inhibitors (-): antibody DS2 (isolation and affinity maturation of a fully human recombinant antibody, that is specific to the human uPA and capable of inhibiting its enzymatic activity with an IC50 value in the low nanomolar range, overview. Ability of the DS2 antibody to preferentially localize at the tumor site compared with healthy organs); antibody IgG(DS2); antibody scFv(DS2)
IC50: 0.0000067 mM for antibody scFv(DS2) (pH 7.4, 22°C); 0.0000089 mM for antibody IgG(DS2) (pH 7.4, 22°C)
Source tissue: urokinase is overexpressed in several tumors
pH optimum: 7.4 (assay at)
Temperature optimum: 22 °C (assay at room temperature)
Application: diagnostics (uPA is the strongest single indicator of poor prognosis in patients with metastatic breast cancer); pharmacology (uPA blocking antibodies may not be indicated for cancer growth inhibition strategies, but may serve as valuable tools for the implementation of pharmacodelivery strategies against a variety of different tumors)
Names used: uPA; Urokinase; Urokinase-type plasminogen activator

Odaka, T.; Kobayashi, K.; Takahashi, K.; Nakamura, H.; Matsuoka, T. Effect of prostaglandin E2 on urokinase-type plasminogen activator production by human lung fibroblasts (2009), Scand. J. Clin. Lab. Invest., 69, 225-233.
Organisms: Homo sapiens
Function: malfunction (uPA is an important protease believed responsible for several tumour characteristics through its activation of certain proteases and growth factors. uPA is essential in the degradation of peritumour extracellular matrix. uPA, induced by PGE2 from stromal fibroblasts surrounding lung tumour, thus appears to play an important role through EP receptors)
Expression: up-regulated (expression of uPA mRNA and enzyme production is increased by the addition of prostaglandin E2, PGE2, in cell lines of lung fibroblasts, although the cell surface uPA level is comparable to that of PGE2 untreated cells, overview)
Localisation: cell surface; extracellular (uPA secretion from human lung fibroblasts)
Source tissue: fibroblast (lung); lung; lung fibroblast cell line (lung fibroblast cell line); WI-38 cell (lung fibroblast cell line)
Names used: uPA; Urokinase-type plasminogen activator

Kumano, M.; Miyake, H.; Muramaki, M.; Furukawa, J.; Takenaka, A.; Fujisawa, M. Expression of urokinase-type plasminogen activator system in prostate cancer: correlation with clinicopathological outcomes in patients undergoing radical prostatectomy (2009), Urol. Oncol., 27, 180-186.
Organisms: Homo sapiens
Natural substrates and products: uPA, uPA receptor, and plasminogen activator inhibitor form the urokinase-type plasminogen activator system
Inhibitors (-): plasminogen activator inhibitor-1 (PAI-1); plasminogen activator inhibitor-2 (PAI-2)
Source tissue: strong expression of uPA in addition to a Gleason score, positive surgical margin, and lymph node metastasis; prostate cancer cell (expression levels of urokinase-type plasminogen activator system in radical prostatectomy specimens, overview)
Application: diagnostics (expression level of uPA in prostate cancer tissue can be used as a predictor of biochemical recurrence in patients undergoing radical prostatectomy, i.e. strong expression of uPA in addition to a Gleason score, positive surgical margin, and lymph node metastasis)
Names used: uPA; Urokinase-type plasminogen activator

Nassar, T.; Yarovoi, S.; Fanne, R.; Waked, O.; Allen, T.; Idell, S.; Cines, D.; Higazi, A. Urokinase plasminogen activator regulates pulmonary arterial contractility and vascular permeability in mice (2011), Am. J. Respir. Cell Mol. Biol., 45, 1015-1021.
Organisms: Homo sapiens
Inhibitors (-): PAI-1
Function: malfunction (at pathophysiological concentrations above 20 nM, uPA inhibits contractility and increases vascular permeability); urokinase plasminogen activator is elevated in pathological settings such as acute lung injury, where pulmonary arterial contractility and permeability are disrupted; physiological function (uPA limits the accretion of fibrin after lung injury. uPA regulates the in vitro pulmonary arterial contractility induced by phenylephrine in a dose-dependent manner through two receptor-dependent pathways, and regulates vascular contractility and permeability in vivo. Physiological concentrations of uPA below 1 nM stimulate the contractility of pulmonary arterial rings induced by phenylephrine through the low-density lipoprotein receptor-related protein receptor. The pro-contractile effect of uPA is independent of its catalytic activity. The inhibition of vascular contractility and increase of vascular permeability is mediated through a two-step process that involves docking to N-methyl-Daspartate receptor-1 on pulmonary vascular smooth muscle cells, and requires catalytic activity)
Variants: generation of an uPA PAI-I docking-site mutant
Names used: uPA; Urokinase plasminogen activator

Yang, Y.; Friggeri, A.; Banerjee, S.; Bdeir, K.; Cines, D.B.; Liu, G.; Abraham, E. Urokinase-type plasminogen activator inhibits efferocytosis of neutrophils (2010), Am. J. Respir. Crit. Care Med., 182, 1516-1523.
Organisms: Mus musculus, Mus musculus C57BL/6
Function: physiological function (urokinase-type plasminogen activator is involved in diverse physiologic and pathophysiologic processes, including fibrinolysis, cell migration and adhesion, and inflammation, thereby playing a role in efferocytosis. uPA inhibits the uptake of apoptotic neutrophils, suggest a novel mechanism by which elevated levels of uPA may participate in enhancing the duration and severity of inflammatory processes, such as acute lung injury. The phagocytosis of apoptotic neutrophils by macrophages is significantly inhibited by uPA, the process requires the kringle domain of uPA, and involves alphaVbeta3 integrin and vitronectin. But protease activity is not required for uPA to inhibit the engulfment of apoptotic neutrophils by macrophages, overview. Wild-type and inactive uPA are able to inhibit phagocytosis of apoptotic neutrophils by macrophages) [Mus musculus]
Names used: uPA [Mus musculus]; Urokinase-type plasminogen activator [Mus musculus]

Beaufort, N.; Seweryn, P.; de Bentzmann, S.; Tang, A.; Kellermann, J.; Grebenchtchikov, N.; Schmitt, M.; Sommerhoff, C.P.; Pidard, D.; Magdolen, V. Activation of human pro-urokinase by unrelated proteases secreted by Pseudomonas aeruginosa (2010), Biochem. J., 428, 473-482.
Organisms: Homo sapiens
Natural substrates and products: plasminogen + H2O -> plasmin + ?
Substrates and products: benzoyl-beta-Ala-Gly-Arg-4-nitroanilide + H2O -> benzoyl-beta-Ala-Gly-Arg + 4-nitroaniline
Inhibitors (-): plasminogen activator inhibitor 1
Function: LasB, a thermolysin-like metalloprotease secreted by Pseudomonas aeruginosa, converts the human uPA zymogen into its active form, processes the uPA receptor, inactivates the plasminogen activator inhibitor 1, and activates pro-matrix metalloproteinase 2
Source tissue: commercial preparation (recombinant pro-uPA, expressed in Escherichia coli)
Post-translational modification: proteolytic modification (activation of human pro-urokinase by unrelated proteases secreted by Pseudomonas aeruginosa, e.g. LasB, a thermolysin-like metalloprotease, or protease IV, overview. Activation of pro-urokinase by purified LasB, or by the secretomes of Pseudomonas aeruginosa LasB-expressing or LasB-deficient strains)
pH optimum: 8 (assay at)
Temperature optimum: 37 °C (assay at)
Names used: uPA-type Plg activator; Urokinase; urokinase-type Plg activator

Botkjaer, K.A.; Fogh, S.; Bekes, E.C.; Chen, Z.; Blouse, G.E.; Jensen, J.M.; Mortensen, K.K.; Huang, M.; Deryugina, E.; Quigley, J.P.; Declerck, P.J.; Andreasen, P.A. Targeting the autolysis loop of urokinase-type plasminogen activator with conformation-specific monoclonal antibodies (2011), Biochem. J., 438, 39-51.
Organisms: Homo sapiens
Substrates and products: D-Glu-Gly-Arg-4-nitroanilide + H2O -> D-Glu-Gly-Arg + 4-nitroaniline (a uPA substrate S-2444)
Inhibitors (-): the autolysis loop in the catalytic domain of uPA is a potential inhibitory target. Three antibodies are potent inhibitors of uPA activity, two pro-uPA-specific ones by inhibiting conversion of pro-uPA to active uPA and an active uPA-specific antibody by shielding the access of plasminogen to the active site, overview. The conformation-specific antibodies mAb-112 and mAb-12E6B10 are useful to selectively stain pro-uPA or active uPA on the surface of cultured cells. Antibody mAb-112 is a non-competitive inhibitor of S-2444 cleavage by uPA with a Ki similar to the Kd for mAb-112 binding to active two-chain uPA. The epitopes of the conformation-specific antibodies are all localized to the activation and/or autolysis loop, binding kinetic analysis and models of the three-dimensional structures, overview; plasminogen activator inhibitor (PAI-1)
Function: there exists a direct link between conformational changes of the autolysis loop and the creation of a catalytically mature active site. The conformation-specific antibodies mAb-112 and mAb-12E6B10 are useful to selectively stain pro-uPA or active uPA on the surface of cultured cells
Source tissue: commercial preparation (pro-uPA and mature uPA); U-937 cell
Post-translational modification: proteolytic modification (the zymogen form pro-uPA is cleaved to the active two-chain uPA)
Subunits: models of the three-dimensional structures of uPA and pro-uPA, and homology model of the catalytic domain of pro-uPA, overview
Names used: uPA; Urokinase-type plasminogen activator

Venkatraman, L.; Li, H.; Dewey Jr., C.; White, J.; Bhowmick, S.; Yu, H.; Tucker-Kellogg, L. Steady states and dynamics of urokinase-mediated plasmin activation in silico and in vitro (2011), Biophys. J., 101, 1825-1834.
Organisms: Homo sapiens
Natural substrates and products: plasminogen + H2O -> plasmin + ?
Activators (+): plasmin and urokinase-type plasminogen activator can activate each other through proteolytic cleavage
Function: physiological function (plasmin and urokinase-type plasminogen activator are ubiquitous proteases that regulate the extracellular environment and activate each other through proteolytic cleavage. Although neither plasmin nor urokinase-type plasminogen activator exhibit allosteric cooperativity, modeling shows that cooperativity occurs at the system level because of substrate competition, computational simulations and bifurcation analysis, overview. Ultrasensitive, bistable activation of UPA-PLS is possible in the presence of substrate competition)
Localisation: extracellular (secreted in inactive form)
Post-translational modification: proteolytic modification (secretion in inactive forms, and activation by plasmin through proteolytic cleavage, mathematical modeling, overview)
Names used: uPA; Urokinase; Urokinase-type plasminogen activator

Uchino, R.; Madhyastha, R.; Madhyastha, H.; Dhungana, S.; Nakajima, Y.; Omura, S.; Maruyama, M. NFkappaB-dependent regulation of urokinase plasminogen activator by proanthocyanidin-rich grape seed extract: effect on invasion by prostate cancer cells (2010), Blood Coagul. Fibrinolysis, 21, 528-533.
Organisms: Homo sapiens
Inhibitors (-): efficacy of grape seed extract in negatively regulating uPA expression and cell migration using highly metastatic androgen-independent PC3 prostate cancer cells as a model. Grape seed extract inhibits and downregulates NFkB-dependent urokinase plasminogen activator promoter activity
Function: metabolism (NFkappaB-dependent regulation of urokinase plasminogen activator); physiological function (the urokinase plasminogen activator system is implicated in cell migration and cancer metastasis)
Expression: down-regulated (efficacy of grape seed extract in downregulating uPA expression and cell migration using highly metastatic androgen-independent PC-3 prostate cancer cells as a model. Grape seed extract inhibits DNA-binding activity of the transcription factor nuclear factor kappa B, which in turn decreases NFkB-dependent uPA transcription. Grape seed extract also inhibits NFkB-dependent urokinase plasminogen activator promoter activity)
Source tissue: PC-3 cell; prostate cancer cell
Names used: uPA; Urokinase plasminogen activator

Farris, S.D.; Hu, J.H.; Krishnan, R.; Emery, I.; Chu, T.; Du, L.; Kremen, M.; Dichek, H.L.; Gold, E.; Ramsey, S.A.; Dichek, D.A. Mechanisms of urokinase plasminogen activator (uPA)-mediated atherosclerosis: role of the uPA receptor and S100A8/A9 proteins (2011), J. Biol. Chem., 286, 22665-22677.
Organisms: Mus musculus, Mus musculus C57BL/6
Function: malfunction (macrophage-specific uPA overexpression accelerates atherosclerosis and causes aortic root dilation in fat-fed Ldlr-/-mice. Macrophage-expressed uPA accelerates atherosclerosis by stimulation of lesion progression rather than initiation and causes disproportionate lipid accumulation in early lesions. uPA-accelerated atherosclerosis and aortic dilation are largely, if not completely, independent of uPA receptor, uPAR. In the absence of uPA overexpression, however, uPAR contributes modestly to both atherosclerosis and aortic dilation) [Mus musculus]; physiological function (the urokinase plasminogen activator/uPA receptor/plasminogen system is involved in the development of atherosclerosis and aneurysms, modeling, overview) [Mus musculus]
Cloning: macrophage-specific uPA overexpression accelerates atherosclerosis [Mus musculus]
Names used: uPA [Mus musculus]; Urokinase plasminogen activator [Mus musculus]

Makarova, A.M.; Lebedeva, T.V.; Nassar, T.; Higazi, A.A.; Xue, J.; Carinato, M.E.; Bdeir, K.; Cines, D.B.; Stepanova, V. Urokinase-type plasminogen activator (uPA) induces pulmonary microvascular endothelial permeability through low density lipoprotein receptor-related protein (LRP)-dependent activation of endothelial nitric-oxide synthase (2011), J. Biol. Chem., 286, 23044-23053.
Organisms: Homo sapiens
Natural substrates and products: uPA-induced phosphorylation of endothelial nitric oxide synthase, eNOS, which is inhibited by myristoylated PKI, a protein kinase A inhibitor
Inhibitors (-): no inhibition by LY294002 and AktI; myristoylated PKI (mPLI, a protein kinase A inhibitor, complete inhibition); PA inhibitor type 1 (PAI-1, effects of uPA-PAI-1 are abrogated by the nitric-oxide synthase inhibitor N-D-nitro-L-arginine methyl ester. Dramatically elevated levels in case of acute lung injury)
Function: physiological function (two-chain active uPA and uPA-PAI-1 enzyme-inhibitor complex induce phosphorylation of endothelial NOS-Ser1177 in pulmonary microvascular endothelial cells, which is followed by generation of NO and the nitrosylation and dissociation of beta-catenin from VE-cadherin, mechanism of uPA-induced pulmonary vascular permeability in vivo, overview. Effects of uPA-PAI-1 are abrogated by the nitric-oxide synthase inhibitor N-D-nitro-L-arginine methyl ester. The PI3K/Akt pathway is not essential for uPA-induced phosphorylation of eNOS)
Source tissue: lung; pulmonary microvascular endothelial cell
Variants: S356A (a catalytically inactive uPA mutant)
Names used: uPA; Urokinase-type plasminogen activator

Lin, Z.; Jiang, L.; Yuan, C.; Jensen, J.K.; Zhang, X.; Luo, Z.; Furie, B.C.; Furie, B.; Andreasen, P.A.; Huang, M. Structural basis for recognition of urokinase-type plasminogen activator by plasminogen activator inhibitor-1 (2011), J. Biol. Chem., 286, 7027-7032.
Organisms: Homo sapiens
Protein: PLAU (P00749)
Inhibitors (-): plasminogen activator inhibitor-1 (PAI-1, specifically and rapidly inhibits urokinase-type plasminogen activator uPA and tissue-type plasminogen activator, tPA, EC 3.4.21.68. The PAI-1 reactive center loop serves as a bait to attract uPA onto the top of the PAI-1 molecule. P4P3' residues of the reactive center loop interact extensively with the uPA catalytic site, accounting for about two-thirds of the total contact area, also almost all uPA exosite loops, including the 37-, 60-, 97-, 147-, and 217-loops, are involved in the interaction with PAI-1, of the residues of the 37-loop, Arg-E37a plays the most important role, Michaelis complex formation, overview. The recombinant stable His-tagged PAI-1 mutant 14-1B containing four point mutations N150H, K154T, Q319L, and M354I, is expressed in Escherichia coli strain C41(DE3) using the expression vector pT7-PL)
Function: physiological function (plasminogen activator, together with urokinase-type plasminogen activator inhibitor-1, PAI-1, plays a pivotal role in fibrinolysis, cell migration, and tissue remodeling)
Variants: S195A (site-directed mutagenesis, the mutant contains the catalytically inactive form of the human uPA protease domain)
Crystal structure: PAI-1/uPA mutant S195A in a Michaelis complex, hanging drop method, 20°C, mixing of equal volumes of protein solution, containing 10 mg/ml protein in 20 mM Tris-HCl, pH 8.0, and 150 mM NaCl, and precipitant solution, containing 1.4 M ammonium sulfate and 0.1 M Tris-HCl, pH 7.4, 4 months, the cryoprotectant solution contains 30% glycerol, 1.6 M ammonium sulfate, and 0.1 M Tris-HCl, pH 7.4, X-ray diffraction structure determination and analysis at 2.3 A resolution, molecular replacement
Cloning: expression of mutant S195A in Pichia pastoris strain X-33
Purification: recombinant mutant S195A from Pichia pastoris strain X-33 by nickel affinity chromatography and gel filtration
Names used: uPA; Urokinase-type plasminogen activator

Schroetzlmair, F.; Kopitz, C.; Halbgewachs, B.; Lu, F.; Alguel, H.; Bruenner, N.; Gaensbacher, B.; Krueger, A. Tissue inhibitor of metalloproteinases-1-induced scattered liver metastasis is mediated by host-derived urokinase-type plasminogen activator (2010), J. Cell. Mol. Med., 14, 2760-2770.
Organisms: Homo sapiens, Mus musculus
Function: malfunction (livers of uPA-ablated mice elevated TIMP-1 levels do not trigger HGF signalling and do not promote metastasis of a murine T-lymphoma cell line, decreased TIMP-1-induced tumour cell scattering in uPA knockout mice. In contrast, lack of tumour cell-derived uPA induced by gene silencing do not interfere with this pro-metastatic pathway) [Mus musculus]; concept of the protease web as the complex interplay between proteinases, their inhibitors and effector molecules, overview [Mus musculus]; physiological function (uPA is a crucial protagonist for the tissue inhibitor of metalloproteinases-1, TIMP-1, induced modulation of a pro-metastatic microenvironment in the liver of mice. Elevated levels of TIMP-1 render the liver more susceptible to metastasis by triggering urokinase plasminogen activator expression as well as hepatocyte growth factor signalling, thereby leading to the fatal scattered infiltration of metastasizing tumour cells throughout the parenchyma of the target organ. Host uPA is necessary for the recruitment of neutrophilic granulocytes and the associated increase of HGF in livers with elevated TIMP-1 levels) [Mus musculus, Homo sapiens]
Expression: up-regulated (elevated levels of tissue inhibitor of metalloproteinases-1 , TIMP-1, render the liver more susceptible to metastasis by triggering urokinase plasminogen activator expression as well as hepatocyte growth factor signalling, thereby leading to the fatal scattered infiltration of metastasizing tumour cells throughout the parenchyma of the target organ) [Mus musculus]
Source tissue: liver [Mus musculus]
Variants: expression of recombinant human uPA in enzyme-ablated mouse livers using adenoviral transfection [Homo sapiens]
Application: medicine (co-operation between TIMP-1 and host uPA suggests that therapies, simultaneously interfering with pro- and anti-proteolytic pathways may be beneficial for patients with metastatic disease) [Mus musculus, Homo sapiens]
Names used: uPA [Mus musculus, Homo sapiens]; Urokinase-type plasminogen activator [Mus musculus, Homo sapiens]

Markowska, A.; Bruzgo, I.; Midura-Nowaczek, K. Synthesis and activity of amides of tripeptides as potential urokinase inhibitors (2010), J. Enzyme Inhib. Med. Chem., 25, 139-142.
Organisms: Homo sapiens
Natural substrates and products: plasminogen + H2O -> plasmin + ?
Inhibitors (-): 2-phenethyl-SO2-D-Ser-Ala-Arg-al (is an irreversible urokinase inhibitor, and an alkylating agent forming a covalent adduct with an active site of the enzyme); D-Ser-Ala-Arg-NH-(CH2)5-NH2 (competitive inhibition); D-Ser-Ala-Arg-NH-(CH2)7-NH2; D-Ser-Ala-Arg-NH-(CH2)8-NH2; D-Ser-Ala-Arg-NH-(CH2)9-NH2; i-Boc-D-Ser-Ala-Arg-al (is an alkylating agent, and irreversibly inhibits urokinase by forming a covalent adduct with an active site of the enzyme); synthesis and inhibitory potencies of d-Ser-Ala-Arg-NH-X peptides, overview. All compounds with a hydroxyl residue of an amide group do not inhibit urokinase, no inhibition by D-Ser-Ala-Arg-NH
Ki: 0.0063 mM for D-Ser-Ala-Arg-NH-(CH2)5-NH2 (pH 8.8, 37°C)
Source tissue: commercial preparation
pH optimum: 8.8 (assay at)
Temperature optimum: 37 °C (assay at)
Names used: Urokinase

Chao, S.C.; Hu, D.N.; Yang, P.Y.; Lin, C.Y.; Yang, S.F. Overexpression of urokinase-type plasminogen activator in pterygia and pterygium fibroblasts (2011), Mol. Vis., 17, 23-31.
Organisms: Homo sapiens
Natural substrates and products: plasminogen + H2O -> plasmin + ?
Function: physiological function (urokinase-type plasminogen activator is a protease involved in tissue remodeling and cell migration, increased expression of uPA in pterygium may covert plasminogen to plasmin, degrade extracellular matrixes, stimulate cell migration, induce angiogenesis, and plays an important role in the development and progression of pterygium)
Source tissue: pterygium (overexpression of uPA mRNA in various stages of surgically excised pterygia specimens and cultured pterygium fibroblasts, expression is increased significantly following the progression of the pterygium, quantitative real-time PCR analysis, overview)
Names used: uPA; Urokinase-type plasminogen activator

Matsunoshita, Y.; Ijiri, K.; Ishidou, Y.; Nagano, S.; Yamamoto, T.; Nagao, H.; Komiya, S.; Setoguchi, T. Suppression of osteosarcoma cell invasion by chemotherapy is mediated by urokinase plasminogen activator activity via up-regulation of EGR1 (2011), PLoS ONE, 6, e16234.
Organisms: Homo sapiens
Function: chemotherapy prevents osteosarcoma cell invasion by down-regulation of urokinase plasminogen activity via up-regulation of transcription factor early growth response 1, EGR1, during chemotherapy period, overview
Expression: down-regulated (downregulation of uPA and uPAR by early growth response 1, EGR1, forced expression of EGR1 decreases the expression of uPA and urokinase receptor uPAR proteins. uPA activity is decreased 0.49fold by EGR1 in Saos-2 cells)
Source tissue: commercial preparation (recombinant, active); osteosarcoma cell
Post-translational modification: proteolytic modification (uPA is produced and secreted as an inactive single-chain polypeptide, termed pro-uPA, which lacks plasminogen-activating activity. The binding of pro-uPA to urokinase receptor uPAR induces its activation which in turn converts plasminogen to the active serine protease plasmin)
Names used: uPA; Urokinase plasminogen activator

Graziano, F.; Elia, C.; Laudanna, C.; Poli, G.; Alfano, M. Urokinase plasminogen activator inhibits HIV virion release from macrophage-differentiated chronically infected cells via activation of RhoA and PKCepsilon (2011), PLoS ONE, 6, e23674.
Organisms: Homo sapiens
Function: physiological function (urokinase plasminogen activator inhibits HIV virion release from macrophage-differentiated chronically infected cells via activation of RhoA and PKCepsilon. Interaction of urokinase-type plasminogen activator with its cell surface receptor favours virion accumulation in such subcellular compartment in primary monocyte-derived macrophages and chronically infected promonocytic U1 cells differentiated into macrophage-like cells by stimulation with phorbol myristate acetate, PMA, uPA induces actin rearrangement in PMA stimulated U1 cells. uPA/uPAR interaction leads to the redirection of virion accumulation in intra-cytoplasmic vesicles. Anti-HIV effect of uPA is mediated by RhoA and PKCepsilon, but not by PKCdelta. uPA induces activation of RhoA, and of PKC epsilon and delta isoforms)
Source tissue: commercial preparation
Subunits: x * 52000
Molecular weight: 52000 Da (x * 52000)
Names used: uPA; Urokinase plasminogen activator

Paland, N.; Aharoni, S.; Fuhrman, B. Urokinase-type plasminogen activator (uPA) modulates monocyte-to-macrophage differentiation and prevents Ox-LDL-induced macrophage apoptosis (2013), Atherosclerosis, 231, 29-38.
Organisms: Homo sapiens, Mus musculus, Mus musculus C57BL/6
Protein: PLAU (P00749) [Homo sapiens]
Function: malfunction (in enzyme knockout mice, the number of peritoneal macrophages is lower by 30% than the peritoneal macrophages harvested from wild-type C57BL/6 mice) [Mus musculus]; physiological function (the enzyme modulates monocyte-to-macrophage differentiation and prevents oxidized LDL-induced macrophage apoptosis via ERK1/2 activation-dependent Bim downregulation, mechanism, overview. Monocyte-to-macrophage differentiation and macrophage death play a pivotal role in atherogenesis. The enzyme and its receptor uPAR are expressed in atherosclerotic lesion macrophages and contribute to atherosclerosis progression) [Mus musculus]; physiological function (the enzyme modulates monocyte-to-macrophage differentiation and prevents oxidized LDL-induced macrophage apoptosis via ERK1/2 activation-dependent Bim downregulation, mechanism, overview. The enzyme attenuates MonoMac6 macrophage-like cell line apoptosis (with maximal inhibition of 51% by 5 nmol/l of enzyme) induced by oxidized LDL and by thapsigargin (inhibitor of sarcoendoplasmic reticulum Ca2รพ-ATPase), but not by staurosporine (protein kinase inhibitor), suggesting that the enzyme's antiapoptotic activity is Ca2+-independent, but involves a kinase activation. Monocyte-to-macrophage differentiation and macrophage death play a pivotal role in atherogenesis. The enzyme and its receptor uPAR are expressed in atherosclerotic lesion macrophages and contribute to atherosclerosis progression. The enzyme attenuates endoplasmatic reticulum stress-induced cell death, overview) [Homo sapiens]
Localisation: extracellular [Mus musculus, Homo sapiens]
Source tissue: blood plasma [Mus musculus, Homo sapiens]; macrophage (enzyme expression in atherosclerotic lesion macrophages) [Mus musculus, Homo sapiens]; monocyte [Mus musculus, Homo sapiens]; THP-1 cell (myeloid leukemia cell line) [Homo sapiens]
Names used: uPA [Mus musculus, Homo sapiens]; Urokinase-type plasminogen activator [Mus musculus, Homo sapiens]

Chulsky, S.; Paland, N.; Lazarovich, A.; Fuhrman, B. Urokinase-type plasminogen activator (uPA) decreases hepatic SR-BI expression and impairs HDL-mediated reverse cholesterol transport (2014), Atherosclerosis, 233, 11-18.
Organisms: Homo sapiens
Function: metabolism (the enzyme uPA is a serine protease, and together with its membraneassociated receptor uPAR, is part of the uPA/uPAR system, which is an important component of the fibrinolytic system); physiological function (increasing concentrations of the enzyme dose-dependently decrease SR-BI protein expression in the liver and Huh-7 hepatoma cell line..The enzyme decreases both the cellular binding of HDL to Huh-7 hepatocytes, and the selective uptake of HDL-cholesteryl ester from HDL, it decreases the removal of HDL-cholesteryl ester in the liver via suppression of the hepatic SR-BI expression)
Source tissue: hepatocyte (primary); hepatoma cell; Huh-7 cell; liver
Names used: uPA; Urokinase-type plasminogen activator

Paland, N.; Gamliel-Lazarovich, A.; Coleman, R.; Fuhrman, B. Urokinase-type plasminogen activator (uPA) stimulates triglyceride synthesis in Huh7 hepatoma cells via p38-dependent upregulation of DGAT2 (2014), Atherosclerosis, 237, 200-207.
Organisms: Homo sapiens, Mus musculus, Mus musculus C57BL/6
Protein: PLAU (P00749) [Homo sapiens]
Function: malfunction (enzyme receptor defciient mice show no lipid droplets in their livers compared to wild-type C57BL/6 mice and the triglyceride levels are significantly lower, phenotype, overview) [Mus musculus]; physiological function (the urokinase-type plasminogen activator regulates gene expression in the liver involving peroxisome-proliferator-activated receptor gamma's transcriptional activity and stimulates triglyceride synthesis in Huh-7 hepatoma cells via p38-dependent upregulation of diglyceride acyltransferase 2. Also, the amount of free fatty acids is highly up regulated by the enzyme through activation of the transcription factor SREBP-1., overview) [Homo sapiens]
Source tissue: hepatoma cell [Homo sapiens]; Huh-7 cell [Homo sapiens]; liver [Mus musculus]
Names used: uPA [Mus musculus, Homo sapiens]; Urokinase-type plasminogen activator [Mus musculus, Homo sapiens]

Liu, Z.; Kromann-Hansen, T.; Lund, I.K.; Hosseini, M.; Jensen, K.J.; Hoeyer-Hansen, G.; Andreasen, P.A.; Soerensen, H.P. Interconversion of active and inactive conformations of urokinase-type plasminogen activator (2012), Biochemistry, 51, 7804-7811.
Organisms: Mus musculus
Inhibitors (-): antibody mU3 (binding of mU3 to the 37- and 70-loops, the antibody stabilizes the active conformation of the enzyme, the N-terminus (Ile16) of the truncated enzyme muPA(16-243) is less exposed upon binding of mU3); mupain-1-16 (the inhibitor stabilizes the active conformation of the enzyme, the N-terminus (Ile16) of the truncated enzyme muPA(16-243) is less exposed upon binding of mupain-1-16)
Function: the catalytic activity of serine proteases depends on a salt-bridge between the amino group of residue 16 and the side chain of Asp194. The salt-bridge stabilizes the oxyanion hole and the S1 specificity pocket of the protease. Some serine proteases exist in only partially active forms, in which the amino group of residue 16 is exposed to the solvent. Such a partially active state is assumed by a truncated form of the murine urokinase-type plasminogen activator consisting of residues 16-243, allosteric interconversion analysis between partially active states and the fully active state, overview. Both a monoclonal antibody (mU3) and a peptidic inhibitor (mupain-1-16) stabilize the active state
Variants: E137A (site-directed mutagenesis, introduction of the mutations F40Y or E137A into muPA(16-243) increased exposure of the N-terminus (Ile16) and resulted in large changes in the thermodynamic parameters for mupain-1-16 binding); F40Y (site-directed mutagenesis, introduction of the mutations F40Y or E137A into muPA(16-243) increased exposure of the N-terminus (Ile16) and resulted in large changes in the thermodynamic parameters for mupain-1-16 binding); the distorted state of truncated mutant muPA(16-243) is conformationally ordered upon binding of ligands to the active site and upon binding of mU3 to the 37- and 70-loop
Names used: uPA; Urokinase-type plasminogen activator